Pathway figure: CEMIP‐related hyaluronan (HA) degradation occurs through rapid vesicle endocytosis
Paper: The crucial role of CEMIP in cancer metastasis: Mechanistic insights and clinical implications. Yeo Gyeong Ko, et al. FASEB J. 2025 Jan 06;39(1). PMC11701794, F3
Possible Homo sapiens genes, matched automatically to the figure's text: CEMIP, CD44, EGFR, HYAL2, HAS1, HAS2, HAS3

Caption: CEMIP‐related hyaluronan (HA) degradation occurs through rapid vesicle endocytosis.54 On the other hand, low‐molecular‐weight hyaluronan (LMW‐HA) interacts with CD44 and receptor for hyaluronic acid‐mediated motility (RHAMM), triggering various signal pathways that lead to cancer cell progression.55, 56 This image was created with BioRender (https://biorender.com/)
